A lipid-related gene of Arabidopsis thaliana (LIPID MAPS Proteome Database).

GO function: hydrolase activity (IEA)
GO component: Golgi apparatus (IDA)
Domains: Alpha/Beta hydrolase fold; Alpha/beta hydrolase fold-1; Lysophospholipase_put; Serine_hydrolase_FSH

Name of this entry: AT1G11090, alpha/beta-hydrolase-like protein (Arabidopsis thaliana).